Organism: Lactobacillus helveticus (strain DPC 4571)

Sub-pathway: N-acetyl-alpha-D-glucosamine 1-phosphate from alpha-D-glucosamine 6-phosphate (route II)
Step 2 of 2: Bifunctional protein GlmU, gene glmU (lhv_0235), UniProt A8YX58, EC 2.7.7.23, 2.3.1.157
  alpha-D-glucosamine 1-phosphate + acetyl-CoA = N-acetyl-alpha-D-glucosamine 1-phosphate + CoA + H(+) [RHEA:13725]
  N-acetyl-alpha-D-glucosamine 1-phosphate + UTP + H(+) = UDP-N-acetyl-alpha-D-glucosamine + diphosphate [RHEA:13509]
  Cofactors: Mg(2+)
  Location: Cytoplasm
  Function: Catalyzes the last two sequential reactions in the de novo biosynthetic pathway for UDP-N-acetylglucosamine (UDP-GlcNAc). The C-terminal domain catalyzes the transfer of acetyl group from acetyl coenzyme A to glucosamine-1-phosphate (GlcN-1-P) to produce N-acetylglucosamine-1-phosphate (GlcNAc-1-P), which is converted into UDP-GlcNAc by the transfer of uridine 5-monophosphate (from uridine 5-triphosphate), a reaction catalyzed by the N-terminal domain.
  Evidence for the pathway: by sequence model

Sub-pathway: UDP-N-acetyl-alpha-D-glucosamine from N-acetyl-alpha-D-glucosamine 1-phosphate
Step 1 of 1: Bifunctional protein GlmU, gene glmU (lhv_0235), UniProt A8YX58, EC 2.7.7.23, 2.3.1.157
  alpha-D-glucosamine 1-phosphate + acetyl-CoA = N-acetyl-alpha-D-glucosamine 1-phosphate + CoA + H(+) [RHEA:13725]
  N-acetyl-alpha-D-glucosamine 1-phosphate + UTP + H(+) = UDP-N-acetyl-alpha-D-glucosamine + diphosphate [RHEA:13509]
  Cofactors: Mg(2+)
  Location: Cytoplasm
  Function: Catalyzes the last two sequential reactions in the de novo biosynthetic pathway for UDP-N-acetylglucosamine (UDP-GlcNAc). The C-terminal domain catalyzes the transfer of acetyl group from acetyl coenzyme A to glucosamine-1-phosphate (GlcN-1-P) to produce N-acetylglucosamine-1-phosphate (GlcNAc-1-P), which is converted into UDP-GlcNAc by the transfer of uridine 5-monophosphate (from uridine 5-triphosphate), a reaction catalyzed by the N-terminal domain.
  Evidence for the pathway: by sequence model

Pathway: UDP-N-acetyl-alpha-D-glucosamine biosynthesis (nucleotide-sugar biosynthesis) in Lactobacillus helveticus (strain DPC 4571).
